Pathway: lipopolysaccharide metabolism
Organism: Escherichia coli (strain 55989 / EAEC)

Class: Bacterial outer membrane biogenesis

Member: Lipopolysaccharide core heptose(II)-phosphate phosphatase, gene ais (EC55989_2498), UniProt B7LAR7, EC 3.1.3.-
  Location: Periplasm
  Function: Catalyzes the dephosphorylation of heptose(II) of the outer membrane lipopolysaccharide core.
  Evidence for the pathway: by sequence model
